Regulated entity: SUN1
Type: protein
Organism: Homo sapiens
Identifier: O94901
Protein name: SUN domain-containing protein 1

Curated causal relations that act on it:
TP63 (Tumor protein 63) increases the expression of SUN1 by transcriptional regulation.
  Evidence (PMID 28595999; Mus musculus, epidermal stem cell): Here we show that in the developing skin, epidermal progenitor cells of mice lacking p63 transcription factor display alterations in the nuclear shape accompanied by a marked decrease in expression of several nuclear envelope-associated components (Lamin B1, Lamin A/C, Sun1, Nesprin-3, Plectin) compared with controls. Furthermore, chromatin immunoprecipitation-quantitative PCR assay showed enrichment of p63 on Sun1, Syne3, and Plec promoters, suggesting them as p63 targets.

CDK1 (Cyclin-dependent kinase 1) down-regulates the activity of SUN1 by phosphorylation at Ser334 (FLLLAGLsLRGQGNF), Ser48 (KLDPVFDsPRMSRRS).
  Evidence (PMID 25482198; Homo sapiens): Here, we show that SUN1, located in the INM, undergoes mitosis-specific phosphorylation on at least 3 sites within its nucleoplasmic N-terminus. We further identify Cdk1 as the kinase responsible for serine 48 and 333 phosphorylation, while serine 138 is phosphorylated by Plk1. Together, these data support a model whereby mitotic phosphorylation of SUN1 disrupts interactions with nucleoplasmic binding partners, promoting disassembly of the nuclear lamina and, potentially, its chromatin interactions.

PKC (protein family: PRKCG, PRKCB, PRKCA, PRKCH, PRKCI, PRKCE, PRKCQ, PRKCZ, PRKCD) down-regulates the activity of SUN1 by phosphorylation at Ser113 (HVSRQVTsSGVSHGG).
  Evidence (PMID 28831067; Homo sapiens, HeLa cell): The SUN1-NXF1 association is at least partly regulated by a protein kinase C (PKC) which phosphorylates serine 113 (S113) in the N-terminal domain leading to reduced interaction.

PLK1 (Serine/threonine-protein kinase PLK1) down-regulates the activity of SUN1 by phosphorylation at Ser138 (RPPVLDEsWIREQTT).
  Evidence (PMID 25482198; Homo sapiens): Here, we show that SUN1, located in the INM, undergoes mitosis-specific phosphorylation on at least 3 sites within its nucleoplasmic N-terminus. We further identify Cdk1 as the kinase responsible for serine 48 and 333 phosphorylation, while serine 138 is phosphorylated by Plk1. Together, these data support a model whereby mitotic phosphorylation of SUN1 disrupts interactions with nucleoplasmic binding partners, promoting disassembly of the nuclear lamina and, potentially, its chromatin interactions.